Organism: Rhizobium etli (strain CIAT 652)

Sub-pathway: L-tryptophan from chorismate
Step 2 of 5: Anthranilate phosphoribosyltransferase, gene trpD (RHECIAT_CH0002261), UniProt B3Q0L2, EC 2.4.2.18
  N-(5-phospho-beta-D-ribosyl)anthranilate + diphosphate = 5-phospho-alpha-D-ribose 1-diphosphate + anthranilate [RHEA:11768]
  Cofactors: Mg(2+)
  Function: Catalyzes the transfer of the phosphoribosyl group of 5-phosphorylribose-1-pyrophosphate (PRPP) to anthranilate to yield N-(5'-phosphoribosyl)-anthranilate (PRA).
  Evidence for the pathway: by sequence model
Step 3 of 5: N-(5'-phosphoribosyl)anthranilate isomerase, gene trpF (RHECIAT_CH0000021), UniProt B3PVV1, EC 5.3.1.24
  N-(5-phospho-beta-D-ribosyl)anthranilate = 1-(2-carboxyphenylamino)-1-deoxy-D-ribulose 5-phosphate [RHEA:21540]
  Evidence for the pathway: by sequence model
Step 4 of 5: Indole-3-glycerol phosphate synthase, gene trpC (RHECIAT_CH0002262), UniProt B3Q0L3, EC 4.1.1.48
  1-(2-carboxyphenylamino)-1-deoxy-D-ribulose 5-phosphate + H(+) = (1S,2R)-1-C-(indol-3-yl)glycerol 3-phosphate + CO2 + H2O [RHEA:23476]
  Evidence for the pathway: by sequence model
Step 5 of 5: Tryptophan synthase alpha chain, gene trpA (RHECIAT_CH0000023), UniProt B3PVV3, EC 4.2.1.20
  (1S,2R)-1-C-(indol-3-yl)glycerol 3-phosphate + L-serine = D-glyceraldehyde 3-phosphate + L-tryptophan + H2O [RHEA:10532]
  Function: The alpha subunit is responsible for the aldol cleavage of indoleglycerol phosphate to indole and glyceraldehyde 3-phosphate.
  Evidence for the pathway: by sequence model
Step 5 of 5: Tryptophan synthase beta chain, gene trpB (RHECIAT_CH0000022), UniProt B3PVV2, EC 4.2.1.20
  (1S,2R)-1-C-(indol-3-yl)glycerol 3-phosphate + L-serine = D-glyceraldehyde 3-phosphate + L-tryptophan + H2O [RHEA:10532]
  Cofactors: pyridoxal 5'-phosphate
  Evidence for the pathway: by sequence model

Pathway: L-tryptophan biosynthesis (amino-acid biosynthesis) in Rhizobium etli (strain CIAT 652).
